Caption: The cold signaling pathway, which involves ICE1 and CBF3/DREB1A. Cold stress transiently increases Ca2+ levels and activates protein kinases, including MAP kinases, necessary for cold acclimation. ICE1 is activated by cold stress. SIZ1 mediates sumoylation of ICE1 to stabilize it and to control CBF3/DREB1A gene expression. Phosphorylation may be involved in the activation of ICE1, but no clear evidence for this has been demonstrated. HOS1 ubiquitylates ICE1 for proteasome-dependent degradation. SIZ1 mediates sumoylation of ICE1 for stabilization. The CBF3/DREB1A transcription factor controls cold-responsive genes and cold acclimation. Abbreviations: CBF, C-repeat binding factor (an AP2-type transcription factor); COR, cold-responsive genes; HOS1, high expression of osmotically responsive genes1 (a RING finger ubiquitin E3 ligase); ICE1, inducer of CBF expression1 [a MYC-type bHLH (basic helix-loop-helix) transcription factor]; SIZ1, SAP and Miz1 [a SUMO (small ubiquitin-related modifier) E3 ligase]; P, phosphorylation; S, sumoylation; Ub, ubiquitylation.
Paper: Cold-responsive gene regulation during cold acclimation in plants. Mickael Lissarre, et al. Plant Signal Behav. 2010 Aug;5(8):948-952. PMC3115169, F1
Pathway figure: The cold signaling pathway, which involves ICE1 and CBF3/DREB1A
